Ortholog: hercynylcysteine S-oxide lyase
KEGG ortholog K18913
Symbol: egtE
EC: 4.4.1.36

[Reactions catalysed]
- S-(Hercyn-2-yl)-L-cysteine S-oxide + Reduced acceptor <=> Ergothioneine + Pyruvate + Ammonia + Acceptor (R11023)

[Pathways]
- Histidine metabolism (map00340)
- Metabolic pathways (map01100)
- Biosynthesis of secondary metabolites (map01110)

[Modules]
- Ergothioneine biosynthesis, bacteria, histidine => ergothioneine (M01062)

[Functional classification]
- Enzymes > 4. Lyases > 4.4  Carbon-sulfur lyases > 4.4.1  Carbon-sulfur lyases (only sub-subclass identified to date) > 4.4.1.36  hercynylcysteine S-oxide lyase

[Genes in model organisms]
- Mycobacterium tuberculosis H37Rv: egtE

[Cross-references]
- COG: COG0520
- GO: 1990411

[References]
- Seebeck FP. In vitro reconstitution of Mycobacterial ergothioneine biosynthesis. J Am Chem Soc 132:6632-3 (2010) doi:10.1021/ja101721e
- Khonde PL and Jardine A. Improved synthesis of the super antioxidant, ergothioneine, and its biosynthetic pathway intermediates. Org Biomol Chem 13:1415-9 (2015) doi:10.1039/c4ob02023e
